SLC13A5: innate immunity interactions
Curated in InnateDB. Organism: Homo sapiens.

- NR1I2 interacts with SLC13A5 (physical association; SLC13A5 dna). chromatin immunoprecipitation assay, hepatocyte, liver, PMID 25628225